Pathway figure: Interactions between phages and immune system components are varied and complex
Paper: The immunomodulatory potential of phage therapy to treat acne: a review on bacterial lysis and immunomodulation. Juan Farfán, et al. PeerJ. 2022;10:e13553. PMC9332329, F2
Possible Homo sapiens genes, matched automatically to the figure's text: TLR9, TLR3, MYD88, TLR2, TLR1, TLR6, AIM2, F3, TH, IL13

Caption: Figure 2 (not at scale) show confirmed, indirectly confirmed (*), and possible interactions (⋅) between various phages and immune system components. Continuous lines represent immune pathways and dashed lines represent pathways with intermediary steps not showed in this figure. (A) Innate immune cells including macrophages, dendritic cells (DCs), and monocytes are involved in these direct interactions, likely through PRRs. Epithelial cells also present receptors that can sense PAMPs and could be involved in cytokine production derived from phage-cell interactions. (1) Receptors such as TLR-2/TLR-1 and TLR-1/TLR-2/TLR-6 can be involved in the recognition of phage particles that result in production of cytokines, via Myeloid Differentiation Primary Response 88 protein (MyD88) coupling and NF-κB activation. (2) have found phagocyte-mediated endocytosis of a filamentous Pseudomonas phage with a subsequent production of TNFα dependent upon TLR-3 endosomal sensing of phage genome, through TIR-domain-containing adapter-inducing interferon-b (TRIF) coupling and Interferon Regulatory Factors (IRF) activation. Endocytosis of Caudovirales phages by DCs was also confirmed by , (3) in which TLR-9 sensing of phage genomes results in NF-kB activation. (4) Phage interactions with phagocytes that result in IL-1b and IL-18 production can be related to cytosolic phage genome detection by Absent in Melanoma 2 (AIM2) receptor recognition, via Caspase-1 activation. (5) Production of cytokines in epithelial cells can also be related to TLR and AIM2 phage detection. (6) Phagocytosis by DCs and macrophages are likely initiated by recognition of Scavenger receptors, representing the first step from an innate response to an adaptative response. The main adaptative immunity interaction with phages has been described in the characterization of antibody recognition of phages. Immunoglobulins including mucus excreted IgA (7), circulating acute-phase IgM (free or bound to naïve B cells) (8), and circulating IgG (in particular IgG2) (9) can recognize some Caudovirales. (10) Phagocytosis by DCs can imply antigen presentation (11) to T helper (Th) and T cytotoxic (Tc) T cells, which has been indirectly confirmed, and can be derived from phage or bacterial-derived antigens (; ). (12) Specific anti-phage IgG indirectly confirms B cell activation, which derives in maturation of memory and secretory B cells. (13) Antibodies binding to phages can also result in complement system activation and antibody mediated phagocytosis, which in turn can explain increasing population of leukocytes derived from phage interaction with the immune system, and inflammation (14). As depicted in this figure, there is not a unique pathway to phage recognition by immune system components, and in various cases the complete recognition and effector pathway is yet to be unveiled. Figures created with Biorender.com.
